Reg3b (MGI:MGI:97478)
GO-CAM causal activity model. Organism: Mus musculus.

Annotated activities:
- Reg3b acts causally upstream of or within response to bacterium [PMID 23012479]